Carnitine biosynthesis in Danio rerio (Zebrafish) (Brachydanio rerio)

Class: Amine and polyamine biosynthesis

Member: 4-trimethylaminobutyraldehyde dehydrogenase A, gene aldh9a1a, UniProt Q7ZVB2, EC 1.2.1.47, 1.2.1.3
  4-(trimethylamino)butanal + NAD(+) + H2O = 4-(trimethylamino)butanoate + NADH + 2 H(+) [RHEA:17985]
  an aldehyde + NAD(+) + H2O = a carboxylate + NADH + 2 H(+) [RHEA:16185]
  Location: Cytoplasm, cytosol
  Evidence for the pathway: by similarity
Member: 4-trimethylaminobutyraldehyde dehydrogenase B, gene aldh9a1b, UniProt Q802W2, EC 1.2.1.47, 1.2.1.3
  4-(trimethylamino)butanal + NAD(+) + H2O = 4-(trimethylamino)butanoate + NADH + 2 H(+) [RHEA:17985]
  an aldehyde + NAD(+) + H2O = a carboxylate + NADH + 2 H(+) [RHEA:16185]
  Location: Cytoplasm, cytosol
  Evidence for the pathway: by similarity
